Ligand: TPH2+SLC18A2
Organism: Homo sapiens

Receptors in cell-cell communication lists:
HTR1A (5-hydroxytryptamine receptor 1A): listed by CellChatDB v2; 5-HT signalling; non-protein signaling; PMID 23328530
HTR1B (5-hydroxytryptamine receptor 1B): listed by CellChatDB v2; 5-HT signalling; non-protein signaling; PMID 23328530
HTR1D (5-hydroxytryptamine receptor 1D): listed by CellChatDB v2; 5-HT signalling; non-protein signaling; PMID 23328530
HTR1E (5-hydroxytryptamine receptor 1E): listed by CellChatDB v2; 5-HT signalling; non-protein signaling; PMID 23328530
HTR1F (5-hydroxytryptamine receptor 1F): listed by CellChatDB v2; 5-HT signalling; non-protein signaling; PMID 23328530
HTR2A (5-hydroxytryptamine receptor 2A): listed by CellChatDB v2; 5-HT signalling; non-protein signaling; PMID 23328530
HTR2B (5-hydroxytryptamine receptor 2B): listed by CellChatDB v2; 5-HT signalling; non-protein signaling; PMID 23328530
HTR2C (5-hydroxytryptamine receptor 2C): listed by CellChatDB v2; 5-HT signalling; non-protein signaling; PMID 23328530
HTR3A+HTR3B+HTR3C+HTR3D+HTR3E: listed by CellChatDB v2; 5-HT signalling; non-protein signaling; PMID 23328530
HTR4 (5-hydroxytryptamine receptor 4): listed by CellChatDB v2; 5-HT signalling; non-protein signaling; PMID 23328530
HTR5A (5-hydroxytryptamine receptor 5A): listed by CellChatDB v2; 5-HT signalling; non-protein signaling; PMID 23328530
HTR6 (5-hydroxytryptamine receptor 6): listed by CellChatDB v2; 5-HT signalling; non-protein signaling; PMID 23328530
HTR7 (5-hydroxytryptamine receptor 7): listed by CellChatDB v2; 5-HT signalling; non-protein signaling; PMID 23328530